1-methylanthracene (part 2 of 4)
Mus musculus, Comparative Toxicogenomics Database, MeSH C051246

- [1-methylanthracene co-treated with fluoranthene] results in decreased expression of FAM83H mRNA (PMID 28329830)
- [1-methylanthracene co-treated with fluoranthene] results in increased expression of FBXO32 mRNA (PMID 28329830)
- [1-methylanthracene co-treated with fluoranthene] results in increased expression of FBXO33 mRNA (PMID 28329830)
- [1-methylanthracene co-treated with fluoranthene] results in decreased expression of FDFT1 mRNA (PMID 28329830)
- [1-methylanthracene co-treated with fluoranthene] results in decreased expression of FDPS mRNA (PMID 28329830)
- [1-methylanthracene co-treated with fluoranthene] results in increased expression of FGD6 mRNA (PMID 28329830)
- [1-methylanthracene co-treated with fluoranthene] results in decreased expression of FGF18 mRNA (PMID 28329830)
- [1-methylanthracene co-treated with fluoranthene] results in increased expression of FGF2 mRNA (PMID 28329830)
- [1-methylanthracene co-treated with fluoranthene] results in increased expression of FGF21 mRNA (PMID 28329830)
- [1-methylanthracene co-treated with fluoranthene] results in increased expression of FGF5 mRNA (PMID 28329830)
- [1-methylanthracene co-treated with fluoranthene] results in increased expression of FGF7 mRNA (PMID 28329830)
- SB 203580 inhibits the reaction [[1-methylanthracene co-treated with fluoranthene] results in increased expression of FGF7 mRNA] (PMID 28329830)
- [1-methylanthracene co-treated with fluoranthene] results in decreased expression of FN3KRP mRNA (PMID 28329830)
- [1-methylanthracene co-treated with fluoranthene] results in increased expression of FNIP2 mRNA (PMID 28329830)
- [1-methylanthracene co-treated with fluoranthene] results in increased expression of FOS mRNA (PMID 28329830)
- [1-methylanthracene co-treated with fluoranthene] results in increased expression of FOSL1 mRNA (PMID 28329830)
- SB 203580 inhibits the reaction [[1-methylanthracene co-treated with fluoranthene] results in increased expression of FOSL1 mRNA] (PMID 28329830)
- [1-methylanthracene co-treated with fluoranthene] results in increased expression of FOSL2 mRNA (PMID 28329830)
- [1-methylanthracene co-treated with fluoranthene] results in increased expression of FOXF2 mRNA (PMID 28329830)
- [1-methylanthracene co-treated with fluoranthene] results in increased expression of FOXJ3 mRNA (PMID 28329830)
- [1-methylanthracene co-treated with fluoranthene] results in increased expression of FOXO6 mRNA (PMID 28329830)
- [1-methylanthracene co-treated with fluoranthene] results in decreased expression of FST mRNA (PMID 28329830)
- [1-methylanthracene co-treated with fluoranthene] results in decreased expression of FZD2 mRNA (PMID 28329830)
- [1-methylanthracene co-treated with fluoranthene] results in increased expression of GAB2 mRNA (PMID 28329830)
- [1-methylanthracene co-treated with fluoranthene] results in increased expression of GADD45A mRNA (PMID 28329830)
- [1-methylanthracene co-treated with fluoranthene] results in increased expression of GADD45B mRNA (PMID 28329830)
- [1-methylanthracene co-treated with fluoranthene] results in decreased expression of GADD45G mRNA (PMID 28329830)
- [1-methylanthracene co-treated with fluoranthene] results in increased expression of GADD45G mRNA (PMID 28329830)
- [1-methylanthracene co-treated with fluoranthene] results in decreased expression of GALNT12 mRNA (PMID 28329830)
- [1-methylanthracene co-treated with fluoranthene] results in decreased expression of GATA2 mRNA (PMID 28329830)
- [1-methylanthracene co-treated with fluoranthene] results in increased expression of GATA4 mRNA (PMID 28329830)
- [1-methylanthracene co-treated with fluoranthene] results in increased expression of GCH1 mRNA (PMID 28329830)
- [1-methylanthracene co-treated with fluoranthene] results in increased expression of GDNF mRNA (PMID 28329830)
- [1-methylanthracene co-treated with fluoranthene] results in decreased expression of GDPGP1 mRNA (PMID 28329830)
- [1-methylanthracene co-treated with fluoranthene] results in increased expression of GFOD1 mRNA (PMID 28329830)
- [1-methylanthracene co-treated with fluoranthene co-treated with Benzo(a)pyrene] results in decreased expression of GJA1 mRNA (PMID 29170806)
- [1-methylanthracene co-treated with fluoranthene co-treated with Benzo(a)pyrene] results in decreased expression of GJA1 protein (PMID 29170806)
- [1-methylanthracene co-treated with fluoranthene] results in increased degradation of and results in decreased expression of GJA1 protein (PMID 28329830)
- 1-methylanthracene results in increased degradation of and results in decreased expression of GJA1 protein (PMID 28329830)
- 1-methylanthracene affects the expression of and affects the activity of GJB1 protein (PMID 28329830)
- [1-methylanthracene co-treated with fluoranthene] affects the expression of and affects the activity of GJB1 protein (PMID 28329830)
- SB 203580 inhibits the reaction [1-methylanthracene affects the expression of and affects the activity of GJB1 protein] (PMID 28329830)
- SB 203580 inhibits the reaction [[1-methylanthracene co-treated with fluoranthene] affects the expression of and affects the activity of GJB1 protein] (PMID 28329830)
- [1-methylanthracene co-treated with fluoranthene] results in decreased expression of GLIS2 mRNA (PMID 28329830)
- [1-methylanthracene co-treated with fluoranthene] results in decreased expression of GLRX5 mRNA (PMID 28329830)
- [1-methylanthracene co-treated with fluoranthene] results in increased expression of GNB4 mRNA (PMID 28329830)
- [1-methylanthracene co-treated with fluoranthene] results in increased expression of GNL3 mRNA (PMID 28329830)
- [1-methylanthracene co-treated with fluoranthene] results in increased expression of GOLGA5 mRNA (PMID 28329830)
- [1-methylanthracene co-treated with fluoranthene] results in increased expression of GORAB mRNA (PMID 28329830)
- [1-methylanthracene co-treated with fluoranthene] results in decreased expression of GPATCH11 mRNA (PMID 28329830)
- [1-methylanthracene co-treated with fluoranthene] results in decreased expression of GPD1L mRNA (PMID 28329830)
- [1-methylanthracene co-treated with fluoranthene] results in decreased expression of GPR137B-PS mRNA (PMID 28329830)
- [1-methylanthracene co-treated with fluoranthene] results in increased expression of GRAMD1B mRNA (PMID 28329830)
- [1-methylanthracene co-treated with fluoranthene] results in increased expression of GRAMD4 mRNA (PMID 28329830)
- [1-methylanthracene co-treated with fluoranthene] results in decreased expression of GSTT3 mRNA (PMID 28329830)
- [1-methylanthracene co-treated with fluoranthene] results in increased expression of GTPBP2 mRNA (PMID 28329830)
- [1-methylanthracene co-treated with fluoranthene] results in increased expression of GTPBP4 mRNA (PMID 28329830)
- [1-methylanthracene co-treated with fluoranthene] results in decreased expression of GYS1 mRNA (PMID 28329830)
- [1-methylanthracene co-treated with fluoranthene] results in decreased expression of H2AC20 mRNA (PMID 28329830)
- [1-methylanthracene co-treated with fluoranthene] results in decreased expression of H2AX mRNA (PMID 28329830)
- [1-methylanthracene co-treated with fluoranthene] results in increased expression of H2BC8 mRNA (PMID 28329830)
- [1-methylanthracene co-treated with fluoranthene] results in decreased expression of HACD4 mRNA (PMID 28329830)
- [1-methylanthracene co-treated with fluoranthene] results in increased expression of HAS2 mRNA (PMID 28329830)
- SB 203580 inhibits the reaction [[1-methylanthracene co-treated with fluoranthene] results in increased expression of HAS2 mRNA] (PMID 28329830)
- [1-methylanthracene co-treated with fluoranthene] results in increased expression of HBEGF mRNA (PMID 28329830)
- [1-methylanthracene co-treated with fluoranthene] results in decreased expression of HCFC1R1 mRNA (PMID 28329830)
- [1-methylanthracene co-treated with fluoranthene] results in decreased expression of HCN2 mRNA (PMID 28329830)
- [1-methylanthracene co-treated with fluoranthene] results in increased expression of HDAC4 mRNA (PMID 28329830)
- [1-methylanthracene co-treated with fluoranthene] results in decreased expression of HDDC2 mRNA (PMID 28329830)
- [1-methylanthracene co-treated with fluoranthene] results in increased expression of HERPUD1 mRNA (PMID 28329830)
- [1-methylanthracene co-treated with fluoranthene] results in increased expression of HES1 mRNA (PMID 28329830)
- [1-methylanthracene co-treated with fluoranthene] results in decreased expression of HGSNAT mRNA (PMID 28329830)
- [1-methylanthracene co-treated with fluoranthene] results in decreased expression of HIGD1A mRNA (PMID 28329830)
- [1-methylanthracene co-treated with fluoranthene] results in increased expression of HINFP mRNA (PMID 28329830)
- [1-methylanthracene co-treated with fluoranthene] results in increased expression of HIVEP2 mRNA (PMID 28329830)
- [1-methylanthracene co-treated with fluoranthene] results in increased expression of HMGA2 mRNA (PMID 28329830)
- SB 203580 inhibits the reaction [[1-methylanthracene co-treated with fluoranthene] results in increased expression of HMGA2 mRNA] (PMID 28329830)
- [1-methylanthracene co-treated with fluoranthene] results in decreased expression of HMGCR mRNA (PMID 28329830)
- [1-methylanthracene co-treated with fluoranthene] results in decreased expression of HMGCS1 mRNA (PMID 28329830)
- [1-methylanthracene co-treated with fluoranthene] results in increased expression of HMOX1 mRNA (PMID 28329830)
- SB 203580 inhibits the reaction [[1-methylanthracene co-treated with fluoranthene] results in increased expression of HMOX1 mRNA] (PMID 28329830)
- [1-methylanthracene co-treated with fluoranthene] results in decreased expression of HS6ST1 mRNA (PMID 28329830)
- [1-methylanthracene co-treated with fluoranthene] results in decreased expression of HSBP1 mRNA (PMID 28329830)
- [1-methylanthracene co-treated with fluoranthene] results in decreased expression of HSD17B7 mRNA (PMID 28329830)
- [1-methylanthracene co-treated with fluoranthene] results in increased expression of HSPA1B mRNA (PMID 28329830)
- SB 203580 inhibits the reaction [[1-methylanthracene co-treated with fluoranthene] results in increased expression of HSPA1B mRNA] (PMID 28329830)
- [1-methylanthracene co-treated with fluoranthene] results in increased expression of HSPA5 mRNA (PMID 28329830)
- [1-methylanthracene co-treated with fluoranthene] results in decreased expression of IDH1 mRNA (PMID 28329830)
- [1-methylanthracene co-treated with fluoranthene] results in decreased expression of IDI1 mRNA (PMID 28329830)
- [1-methylanthracene co-treated with fluoranthene] results in increased expression of IER2 mRNA (PMID 28329830)
- [1-methylanthracene co-treated with fluoranthene] results in increased expression of IER3 mRNA (PMID 28329830)
- [1-methylanthracene co-treated with fluoranthene] results in increased expression of IER5 mRNA (PMID 28329830)
- [1-methylanthracene co-treated with fluoranthene] results in increased expression of IFI202B mRNA (PMID 28329830)
- [1-methylanthracene co-treated with fluoranthene] results in increased expression of IFI203 mRNA (PMID 28329830)
- [1-methylanthracene co-treated with fluoranthene] results in increased expression of IFI204 mRNA (PMID 28329830)
- [1-methylanthracene co-treated with fluoranthene] results in increased expression of IFI205 mRNA (PMID 28329830)
- [1-methylanthracene co-treated with fluoranthene] results in decreased expression of IFI30 mRNA (PMID 28329830)
- [1-methylanthracene co-treated with fluoranthene] results in increased expression of IFI47 mRNA (PMID 28329830)
- SB 203580 inhibits the reaction [[1-methylanthracene co-treated with fluoranthene] results in increased expression of IFI47 mRNA] (PMID 28329830)
- [1-methylanthracene co-treated with fluoranthene] results in increased expression of IFRD1 mRNA (PMID 28329830)
- [1-methylanthracene co-treated with fluoranthene] results in decreased expression of IFT70B mRNA (PMID 28329830)
- [1-methylanthracene co-treated with fluoranthene] results in increased expression of IGSF3 mRNA (PMID 28329830)
- [1-methylanthracene co-treated with fluoranthene] results in increased expression of IL12RB1 mRNA (PMID 28329830)
- [1-methylanthracene co-treated with fluoranthene] results in increased expression of IL13RA1 mRNA (PMID 28329830)
- [1-methylanthracene co-treated with fluoranthene] results in increased expression of IL13RA2 mRNA (PMID 28329830)
- [1-methylanthracene co-treated with fluoranthene] results in increased expression of IL17RA mRNA (PMID 28329830)
- [1-methylanthracene co-treated with fluoranthene] results in decreased expression of IL22RA1 mRNA (PMID 28329830)
- [1-methylanthracene co-treated with fluoranthene] results in increased expression of IL6 mRNA (PMID 28329830)
- SB 203580 inhibits the reaction [[1-methylanthracene co-treated with fluoranthene] results in increased expression of IL6 mRNA] (PMID 28329830)
- [1-methylanthracene co-treated with fluoranthene] results in decreased expression of IL6RA mRNA (PMID 28329830)
- [1-methylanthracene co-treated with fluoranthene] results in decreased expression of ILDR2 mRNA (PMID 28329830)
- [1-methylanthracene co-treated with fluoranthene] results in decreased expression of INKA2 mRNA (PMID 28329830)
- [1-methylanthracene co-treated with fluoranthene] results in increased expression of IPO7 mRNA (PMID 28329830)
- [1-methylanthracene co-treated with fluoranthene] results in decreased expression of IQCF5 mRNA (PMID 28329830)
- [1-methylanthracene co-treated with fluoranthene] results in increased expression of IRAK2 mRNA (PMID 28329830)
- [1-methylanthracene co-treated with fluoranthene] results in increased expression of IRF1 mRNA (PMID 28329830)
- [1-methylanthracene co-treated with fluoranthene] results in increased expression of IRF2 mRNA (PMID 28329830)
- [1-methylanthracene co-treated with fluoranthene] results in increased expression of IRF2BP2 mRNA (PMID 28329830)
- [1-methylanthracene co-treated with fluoranthene] results in increased expression of IRF2BPL mRNA (PMID 28329830)
- [1-methylanthracene co-treated with fluoranthene] results in increased expression of IRGM1 mRNA (PMID 28329830)
- SB 203580 inhibits the reaction [[1-methylanthracene co-treated with fluoranthene] results in increased expression of IRGM1 mRNA] (PMID 28329830)
- [1-methylanthracene co-treated with fluoranthene] results in increased expression of ITGB8 mRNA (PMID 28329830)
- [1-methylanthracene co-treated with fluoranthene] results in increased expression of ITPRIP mRNA (PMID 28329830)
- [1-methylanthracene co-treated with fluoranthene] results in increased expression of JDP2 mRNA (PMID 28329830)
- [1-methylanthracene co-treated with fluoranthene] results in increased expression of JMJD1C mRNA (PMID 28329830)
- [1-methylanthracene co-treated with fluoranthene] results in decreased expression of JRKL mRNA (PMID 28329830)
- [1-methylanthracene co-treated with fluoranthene] results in increased expression of JUN mRNA (PMID 28329830)
- [1-methylanthracene co-treated with fluoranthene] results in increased expression of JUNB mRNA (PMID 28329830)
- [1-methylanthracene co-treated with fluoranthene] results in increased expression of KANSL2-PS mRNA (PMID 28329830)
- [1-methylanthracene co-treated with fluoranthene] results in increased expression of KATNBL1 mRNA (PMID 28329830)
- [1-methylanthracene co-treated with fluoranthene] results in increased expression of KBTBD2 mRNA (PMID 28329830)
- [1-methylanthracene co-treated with fluoranthene] results in decreased expression of KCTD21 mRNA (PMID 28329830)
- [1-methylanthracene co-treated with fluoranthene] results in increased expression of KDM5A mRNA (PMID 28329830)
- [1-methylanthracene co-treated with fluoranthene] results in increased expression of KDM7A mRNA (PMID 28329830)
- [1-methylanthracene co-treated with fluoranthene] results in increased expression of KIF21B mRNA (PMID 28329830)
- [1-methylanthracene co-treated with fluoranthene] results in increased expression of KLF10 mRNA (PMID 28329830)
- [1-methylanthracene co-treated with fluoranthene] results in increased expression of KLF4 mRNA (PMID 28329830)
- SB 203580 inhibits the reaction [[1-methylanthracene co-treated with fluoranthene] results in increased expression of KLF4 mRNA] (PMID 28329830)
- [1-methylanthracene co-treated with fluoranthene] results in increased expression of KLF5 mRNA (PMID 28329830)
- SB 203580 inhibits the reaction [[1-methylanthracene co-treated with fluoranthene] results in increased expression of KLF5 mRNA] (PMID 28329830)
- [1-methylanthracene co-treated with fluoranthene] results in increased expression of KLF6 mRNA (PMID 28329830)
- [1-methylanthracene co-treated with fluoranthene] results in increased expression of KLF9 mRNA (PMID 28329830)
- [1-methylanthracene co-treated with fluoranthene] results in increased expression of KLHL21 mRNA (PMID 28329830)
- [1-methylanthracene co-treated with fluoranthene] results in decreased expression of KLHL42 mRNA (PMID 28329830)
- [1-methylanthracene co-treated with fluoranthene] results in decreased expression of KPNA2 mRNA (PMID 28329830)
- [1-methylanthracene co-treated with fluoranthene] results in decreased expression of KYAT3 mRNA (PMID 28329830)
- [1-methylanthracene co-treated with fluoranthene] results in decreased expression of L2HGDH mRNA (PMID 28329830)
- [1-methylanthracene co-treated with fluoranthene] results in decreased expression of LDHA mRNA (PMID 28329830)
- [1-methylanthracene co-treated with fluoranthene] results in decreased expression of LDLR mRNA (PMID 28329830)
- [1-methylanthracene co-treated with fluoranthene] results in decreased expression of LENG8 mRNA (PMID 28329830)
- [1-methylanthracene co-treated with fluoranthene] results in decreased expression of LEPROT mRNA (PMID 28329830)
- [1-methylanthracene co-treated with fluoranthene] results in decreased expression of LFNG mRNA (PMID 28329830)
- [1-methylanthracene co-treated with fluoranthene] results in decreased expression of LGALS9 mRNA (PMID 28329830)
- [1-methylanthracene co-treated with fluoranthene] results in increased expression of LIF mRNA (PMID 28329830)
- SB 203580 inhibits the reaction [[1-methylanthracene co-treated with fluoranthene] results in increased expression of LIF mRNA] (PMID 28329830)
- [1-methylanthracene co-treated with fluoranthene] results in increased expression of LMCD1 mRNA (PMID 28329830)
- [1-methylanthracene co-treated with fluoranthene] results in decreased expression of LMLN mRNA (PMID 28329830)
- [1-methylanthracene co-treated with fluoranthene] results in decreased expression of LMNB1 mRNA (PMID 28329830)
- [1-methylanthracene co-treated with fluoranthene] results in increased expression of LMO4 mRNA (PMID 28329830)
- [1-methylanthracene co-treated with fluoranthene] results in decreased expression of LPCAT3 mRNA (PMID 28329830)
- [1-methylanthracene co-treated with fluoranthene] results in increased expression of LRIG1 mRNA (PMID 28329830)
- [1-methylanthracene co-treated with fluoranthene] results in increased expression of LRRC2 mRNA (PMID 28329830)
- [1-methylanthracene co-treated with fluoranthene] results in increased expression of LRRC8C mRNA (PMID 28329830)
- [1-methylanthracene co-treated with fluoranthene] results in increased expression of LRRC8D mRNA (PMID 28329830)
- [1-methylanthracene co-treated with fluoranthene] results in decreased expression of LSS mRNA (PMID 28329830)
- [1-methylanthracene co-treated with fluoranthene] results in decreased expression of LURAP1L mRNA (PMID 28329830)
- [1-methylanthracene co-treated with fluoranthene] results in increased expression of LY96 mRNA (PMID 28329830)
- [1-methylanthracene co-treated with fluoranthene] results in increased expression of LYSMD3 mRNA (PMID 28329830)
- [1-methylanthracene co-treated with fluoranthene] results in increased expression of LYST mRNA (PMID 28329830)
- [1-methylanthracene co-treated with fluoranthene] results in increased expression of MAF mRNA (PMID 28329830)
- [1-methylanthracene co-treated with fluoranthene] results in increased expression of MAFF mRNA (PMID 28329830)
- [1-methylanthracene co-treated with fluoranthene] results in increased expression of MAFK mRNA (PMID 28329830)
- [1-methylanthracene co-treated with fluoranthene] results in increased expression of MAP3K2 mRNA (PMID 28329830)
- [1-methylanthracene co-treated with fluoranthene] results in increased expression of MAP3K20 mRNA (PMID 28329830)
- [1-methylanthracene co-treated with fluoranthene] results in increased phosphorylation of and results in increased activity of MAPK1 protein (PMID 28329830)
- 1-methylanthracene results in increased phosphorylation of and results in increased activity of MAPK1 protein (PMID 28329830)
- [1-methylanthracene co-treated with fluoranthene] results in increased phosphorylation of and results in increased activity of MAPK3 protein (PMID 28329830)
- 1-methylanthracene results in increased phosphorylation of and results in increased activity of MAPK3 protein (PMID 28329830)
- [1-methylanthracene co-treated with fluoranthene] results in decreased expression of MARF1 mRNA (PMID 28329830)
- [1-methylanthracene co-treated with fluoranthene] results in decreased expression of MARVELD1 mRNA (PMID 28329830)
- [1-methylanthracene co-treated with fluoranthene] results in increased expression of MAST4 mRNA (PMID 28329830)
- [1-methylanthracene co-treated with fluoranthene] results in decreased expression of MBLAC2 mRNA (PMID 28329830)
- [1-methylanthracene co-treated with fluoranthene] results in decreased expression of MBOAT1 mRNA (PMID 28329830)
- [1-methylanthracene co-treated with fluoranthene] results in increased expression of MCC mRNA (PMID 28329830)
- [1-methylanthracene co-treated with fluoranthene] results in increased expression of MED13L mRNA (PMID 28329830)
- [1-methylanthracene co-treated with fluoranthene] results in decreased expression of MEDAG mRNA (PMID 28329830)
- [1-methylanthracene co-treated with fluoranthene] results in increased expression of MEF2D mRNA (PMID 28329830)
- [1-methylanthracene co-treated with fluoranthene] results in decreased expression of MEIS2 mRNA (PMID 28329830)
- [1-methylanthracene co-treated with fluoranthene] results in decreased expression of MFSD9 mRNA (PMID 28329830)
- [1-methylanthracene co-treated with fluoranthene] results in increased expression of MIA2 mRNA (PMID 28329830)
- [1-methylanthracene co-treated with fluoranthene] results in increased expression of MIDEAS mRNA (PMID 28329830)
- [1-methylanthracene co-treated with fluoranthene] results in increased expression of MIR155 mRNA (PMID 28329830)
- [1-methylanthracene co-treated with fluoranthene] results in increased expression of MIR1938 mRNA (PMID 28329830)
- [1-methylanthracene co-treated with fluoranthene] results in decreased expression of MIR22 mRNA (PMID 28329830)
